Text mining of the figure suggests these Homo sapiens genes: NODAL, FGF4, DVL1, PDK1, APC, ZIC3, NANOG, SOX2, UTF1, SALL4

Paper: PMC5755497
Pathway figure: Expression Profiling of Differentiating Emerin-Null Myogenic Progenitor Identifies Molecular Pathways Implicated in Their Impaired Differentiation
